Reaction: H2O + 5-Methyltetrahydrofolate <-> L-Glutamate + 5-Methylpteroate (SABIO-RK)
MetaNetX Reaction: MNXR131607

Pseudomonas sp.: glutamate carboxypeptidase (EC 3.4.17.11), cpg2 (P06621). Source: Purification and properties of carboxypeptidase G2 from Pseudomonas sp. strain RS-16. Use of a novel triazine dye affinity method (PMID 3838935).
  - H2O + 5-Methyltetrahydrofolate => L-Glutamate + 5-Methylpteroate; cofactor Zn2+; rate law Michaelis-Menten; pH 7.3, 37 °C; concentration(unknown compound) 1.667e-06 to 1.667e-05 katal l^-1, concentration(Zn2+) 0.00026 M, Km(5-Methyltetrahydrofolate) 3.4e-05 M